# Prunasin + UDP-glucose <=> Amygdalin + UDP
KEGG reaction R10639

[Equation]
Prunasin + UDP-glucose <=> Amygdalin + UDP

[Compounds]
UDP (C00015, C9H14N2O12P2)
UDP-glucose (C00029, C15H24N2O17P2)
Prunasin (C00844, C14H17NO6)
Amygdalin (C08325, C20H27NO11)

[Substrate-product pairs]
UDP / UDP-glucose (RC00005)
Prunasin / Amygdalin (RC00059)

[Pathways]
Cyanoamino acid metabolism (map00460)
